Cefmenoxime Action Pathway (PW127542)

Organism: Clostridium perfringens (strain 13 / Type A)
Category: Drug Action

Proteins
Penicillin-binding protein 1A

Genes in the diagram
pbpA, pbp3

Compounds and other labels in the diagram
Cefmenoxime; D-Alanine; D-Aspartic acid; Penicillin; Peptide; Protein

Summary
Cefmenoxime is a novel broad-spectrum and third-generation cephalosporin antibiotic that is typically used in the treatment of female gynecologic and obstetric infections. It is reported to exhibit high activity against a wide variety of gram-positive and gram-negative bacteria. Used to treat female gynecologic and obstetric infections caused by susceptible aerobic (including the gonococcus) and anaerobic bacteria. The bactericidal activity of cefmenoxime results from the inhibition of cell wall synthesis via affinity for penicillin-binding proteins (PBPs). Cefmenoxime is stable in the presence of a variety of b-lactamases, including penicillinases and some cephalosporinases.

References
PMID 29126136, PMID 17139284, PMID 6941742, PMID 17016423